iEC1372_W3110: Glycolysis / Gluconeogenesis
Organism: Escherichia coli str. K-12 substr. W3110
22 reactions and 33 genes.
The model file names no subsystems; reactions are grouped by the subsystem or pathway that their identifiers have in BiGG, VMH, KEGG or MetaCyc, so a group may be only a fragment of its pathway.

- D-Glycerate 2-phosphate <=> H2O + Phosphoenolpyruvate in the cytosol. Enolase (EC 4.2.1.11), encoded by eno.
- ADP + H+ + Phosphoenolpyruvate => ATP + Pyruvate in the cytosol. Pyruvate kinase (EC 2.7.1.40), encoded by Y7U_RS09740 or Y7U_RS08785.
- CoA + NAD+ + Pyruvate => Acetyl-CoA + CO2 + NADH in the cytosol. Pyruvate dehydrogenase (EC 1.8.1.4, 1.2.1.51, 1.2.4.1, 2.3.1.12), encoded by aceE and aceF and Y7U_RS00590.
- ATP + H2O + Pyruvate => AMP + 2 H+ + Phosphoenolpyruvate + Phosphate in the cytosol. Phosphoenolpyruvate synthase (EC 2.7.9.2), encoded by Y7U_RS08920.
- D-Glucose 1-phosphate + H2O => D-Glucose + Phosphate in the periplasm. Glucose-1-phosphatase (EC 3.1.3.10), encoded by Y7U_RS05215.
- D-Glycerate 2-phosphate <=> 3-Phospho-D-glycerate in the cytosol. Phosphoglycerate mutase (EC 5.4.2.1, 5.4.2.11, 5.4.2.12), encoded by Y7U_RS19055 or Y7U_RS22915 or gpmA.
- 3-Phospho-D-glycerate + ATP <=> 3-Phospho-D-glyceroyl phosphate + ADP in the cytosol. Phosphoglycerate kinase (EC 2.7.2.3), encoded by Y7U_RS15190.
- Glyceraldehyde 3-phosphate + NAD+ + Phosphate <=> 3-Phospho-D-glyceroyl phosphate + H+ + NADH in the cytosol. Glyceraldehyde-3-phosphate dehydrogenase (EC 1.2.1.12, 1.2.1.59), encoded by Y7U_RS09325.
- D-Fructose 6-phosphate <=> Dihydroxyacetone + Glyceraldehyde 3-phosphate in the cytosol. Fructose 6-phosphate aldolase (EC 4.1.2), encoded by Y7U_RS04290 or Y7U_RS17300.
- D-Fructose 1,6-bisphosphate <=> Dihydroxyacetone phosphate + Glyceraldehyde 3-phosphate in the cytosol. Fructose-bisphosphate aldolase (EC 4.1.2.13), encoded by Y7U_RS10955 or Y7U_RS09295 or Y7U_RS15185.
- Dihydroxyacetone phosphate <=> Glyceraldehyde 3-phosphate in the cytosol. Triose-phosphate isomerase (EC 5.3.1.1), encoded by Y7U_RS17445.
- D-Fructose 1,6-bisphosphate + H2O => D-Fructose 6-phosphate + Phosphate in the cytosol. Fructose-bisphosphatase (EC 3.1.3.11), encoded by Y7U_RS17415 or Y7U_RS22010 or Y7U_RS15210.
- ATP + D-Fructose 6-phosphate => ADP + D-Fructose 1,6-bisphosphate + H+ in the cytosol. Phosphofructokinase (EC 2.7.1.11), encoded by Y7U_RS17460 or Y7U_RS09030.
- D-Glucose 6-phosphate <=> D-Fructose 6-phosphate in the cytosol. Glucose-6-phosphate isomerase (EC 5.3.1.9), encoded by pgi.
- D-Glucose 6-phosphate + H2O => D-Glucose + Phosphate in the cytosol. Glucose-6-phosphate phosphatase (EC 3.1.3.9, 3.1.3.58), encoded by Y7U_RS04275.
- ATP + D-Glucose => ADP + D-Glucose 6-phosphate + H+ in the cytosol. Hexokinase (D-glucose:ATP) (EC 2.7.1.1, 2.7.1.2), encoded by glk.
- ATP + D-Glucose 1-phosphate + H+ => ADPglucose + Diphosphate in the cytosol. Glucose-1-phosphate adenylyltransferase (EC 2.7.7.27), encoded by glgC.
- ADPglucose => ADP + Glycogen + H+ in the cytosol. Glycogen synthase (ADPGlc) (EC 2.4.1.21), encoded by glgA.
- Glycogen => Branching glycogen in the cytosol. 1,4-alpha-glucan branching enzyme (glycogen -> bglycogen) (EC 2.4.1.18), encoded by Y7U_RS20040.
- Branching glycogen + Phosphate => D-Glucose 1-phosphate in the cytosol. Glycogen phosphorylase (EC 2.4.1.1), encoded by Y7U_RS20110 or Y7U_RS20060.
- Branching glycogen => Glycogen in the cytosol. Glycogen debranching enzyme (bglycogen -> glycogen) (EC 2.4.1.18), encoded by Y7U_RS20045.
- Glycogen + Phosphate => D-Glucose 1-phosphate in the cytosol. Glycogen phosphorylase, encoded by Y7U_RS20060 or Y7U_RS20110.